EC 4.1.2.25: dihydroneopterin aldolase (BRENDA) (part 1 of 2)
Reaction: 7,8-dihydroneopterin = 6-(hydroxymethyl)-7,8-dihydropterin + glycolaldehyde
Class: Lyases > Carbon-carbon lyases > Aldehyde-lyases
Synonyms: aldolase, dihydroneopterin, At3g11750, At5g62980, DHNA, DHNA-HPPK, dihydroneopterin aldolase, FASA, folA, FolB, FolB1, FolB2, Rv3607c
BRENDA pathways: 6-hydroxymethyl-dihydropterin diphosphate biosynthesis
KEGG pathways: Folate biosynthesis
MetaCyc pathways: 6-hydroxymethyl-dihydropterin diphosphate biosynthesis I; 6-hydroxymethyl-dihydropterin diphosphate biosynthesis II (Methanocaldococcus); 6-hydroxymethyl-dihydropterin diphosphate biosynthesis III (Chlamydia); tetrahydromethanopterin biosynthesis

Mathis, J.B.; Brown, G.M. Dihydroneopterin aldolase from Escherichia coli (1980), Methods Enzymol., 66, 556-560.
Organisms: Escherichia coli
Substrates and products: 2-amino-4-hydroxy-6-(D-erythro-1,2,3-trihydroxypropyl)-7,8-dihydropteridine -> 2-amino-4-hydroxy-6-hydroxymethyl-7,8-dihydropteridine + glycolaldehyde (not reversible)
Activators (+): EDTA (increases activity)
Inhibitors (-): 2-Amino-4-hydroxy-6-hydroxymethyl-7,8-dihydropteridine (competitive); 6-Formyl-dihydropterin; 6-Methyl-dihydropterin; dihydrofolic acid (slight); Dihydropteroic acid (slight)
KM: 0.009 mM for 2-amino-4-hydroxy-6-(D-erythro-1,2,3-trihydroxypropyl)-7,8-dihydropteridine
Specific activity: 0.0039 µmol/min/mg
Subunits: x * 100000, SDS-PAGE
Molecular weight: 100000 Da (x * 100000, SDS-PAGE)
pH optimum: 9.6

Mathis, J.B.; Brown, G.M. The biosynthesis of folic acid. XI. Purification and properties of dihydroneopterin aldolase (1970), J. Biol. Chem., 245, 3015-3025.
Organisms: Escherichia coli, Escherichia coli B / ATCC 11303
Substrates and products: 2-amino-4-hydroxy-6-(D-erythro-1,2,3-trihydroxypropyl)-7,8-dihydropteridine -> 2-amino-4-hydroxy-6-hydroxymethyl-7,8-dihydropteridine + glycolaldehyde [Escherichia coli, Escherichia coli B / ATCC 11303]; 2-amino-4-hydroxy-6-(L-threo-1,2,3-trihydroxypropyl)-7,8-dihydropteridine -> ? [Escherichia coli, Escherichia coli B / ATCC 11303]; no activity with: 2-amino-4-hydroxy-6-(D-threo-1,2,3-trihydroxypropyl)-7,8-dihydropteridine and 2-amino-4-hydroxy-6-(L-erythro-1,2,3-trihydroxypropyl)-7,8-dihydropteridine [Escherichia coli, Escherichia coli B / ATCC 11303]
Activators (+): EDTA (increases activity) [Escherichia coli]
Inhibitors (-): 2-Amino-4-hydroxy-6-hydroxymethyl-7,8-dihydropteridine (competitive) [Escherichia coli]; dihydrofolic acid [Escherichia coli]; Dihydropteroic acid (slight) [Escherichia coli]
KM: 0.009 mM for 2-amino-4-hydroxy-6-(D-erythro-1,2,3-trihydroxypropyl)-7,8-dihydropteridine [Escherichia coli]
Specific activity: 0.0039 µmol/min/mg [Escherichia coli]
pH optimum: 9.6 [Escherichia coli]
Thermal stability: 100 °C (5 min, stable) [Escherichia coli]

Volpe, F.; Ballantine, S.P.; Delves, C.J. Two domains with amino-acid sequence similarity are required for dihydroneopterin aldolase function in the multifunctional folic acid synthesis Fas protein of Pneumocystis carnii (1995), Gene, 160, 41-46.
Organisms: Pneumocystis carinii
Protein: multifunctional Fas enzyme with the activity of the first three enzymes of the folate synthesis pathway: dihydroneopterin aldolase, hydroxymethyldihydropterin pyrophosphokinase and dihydropteroate synthase
Natural substrates and products: 2-Amino-4-hydroxy-6-(D-erythro-1,2,3-trihydroxypropyl)-7,8-dihydropteridine -> ? (first enzyme in the folate synthesis pathway)
Substrates and products: 2-amino-4-hydroxy-6-(D-erythro-1,2,3-trihydroxypropyl)-7,8-dihydropteridine -> 2-amino-4-hydroxy-6-hydroxymethyl-7,8-dihydropteridine + glycolaldehyde
KM: 0.0023 mM for 2-amino-4-hydroxy-6-(D-erythro-1,2,3-trihydroxypropyl)-7,8-dihydropteridine
Subunits: FasA and FasB may be two subunits of the dihydroneopterin aldolase enzyme moiety within the multifunctional Fas protein

Thomas, M.C.; Ballantine, S.P.; Bethell, S.S.; Bains, S.; Kellam, P.; Delves, C.J. Single amino acid substitutions dirupts tetramer formation in the dihydroneopterin aldolase enzyme of Pneumocystis carnii (1998), Biochemistry, 37, 11629-11636.
Organisms: Pneumocystis carinii
Protein: multifunctional Fas enzyme with the activity of the first three enzymes of the folate synthesis pathway: dihydroneopterin aldolase, hydroxymethyldihydropterin pyrophosphokinase and dihydropteroate synthase
Substrates and products: 2-amino-4-hydroxy-6-(D-erythro-1,2,3-trihydroxypropyl)-7,8-dihydropteridine -> 2-amino-4-hydroxy-6-hydroxymethyl-7,8-dihydropteridine + glycolaldehyde
Variants: D39E (FasA domain mutant D39E and FasB domain mutant G175A have no detectable activity of dihydroneopterin aldolase. The FasA domain mutants, G53A and Q63N and the FasB domain mutant Q185N, show approximately 11-fold, 16-fold and 24-fold decrease, respectively, in specific activity compared to wild-type FasAB-Met23. The activity of the FasB domain mutant D161E is similar to that of wild-type enzyme. The two mutant enzymes K96R and K218R have levels of activity comparable to wild-type enzyme); G175A (FasA domain mutant D39E and FasB domain mutant G175A have no detectable activity of dihydroneopterin aldolase. The FasA domain mutants, G53A and Q63N and the FasB domain mutant Q185N, show approximately 11-fold, 16-fold and 24-fold decrease, respectively, in specific activity compared to wild-type FasAB-Met23. The activity of the FasB domain mutant D161E is similar to that of wild-type enzyme. The two mutant enzymes K96R and K218R have levels of activity comparable to wild-type enzyme)
Subunits: tetramer (4 * 29689, independent monofunctional activity FasAB-Met23, mass spectrometry)
Molecular weight: 29689 Da (4 * 29689, independent monofunctional activity FasAB-Met23, mass spectrometry); 119000 Da (independent monofunctional activity FasAB-Met23, gel filtration)
Cloning: overproduced as an independent monofunctional activity in Escherichia coli, FasAB-Met23
Purification: native and recombinant independent monofunctional activity FasAB-Met23

Lopez, P.; Lacks, S.A. A bifunctional protein in the folate biosynthetic pathway of Streptococcus pneumoniae with dihydroneopterin aldolase and hydroxymethyldihydropterin pyrophosphokinase activities (1993), J. Bacteriol., 175, 2214-2220.
Organisms: Streptococcus pneumoniae
Protein: bifunctional enzyme with dihydroneopterin aldolase activity and hydroxymethyldihydropterin pyrophosphokinase activity
Natural substrates and products: 2-Amino-4-hydroxy-6-(D-erythro-1,2,3-trihydroxypropyl)-7,8-dihydropteridine -> ? (first enzyme in the folate synthesis pathway)
Substrates and products: 2-amino-4-hydroxy-6-(D-erythro-1,2,3-trihydroxypropyl)-7,8-dihydropteridine -> 2-amino-4-hydroxy-6-hydroxymethyl-7,8-dihydropteridine + glycolaldehyde
Subunits: tetramer (or trimer, 3 * or 4 * 31000, bifunctional enzyme with dihydroneopterin aldolase activity and hydroxymethyldihydropterin pyrophosphokinase activity, dihydroneopterin aldolase activity requires the multimeric protein, whereas pyrophosphokinase is expressed by the monomeric form, SDS-PAGE); trimer (or tetramer, 4 * or 3 * 31000, bifunctional enzyme with dihydroneopterin aldolase activity and hydroxymethyldihydropterin pyrophosphokinase activity, dihydroneopterin aldolase activity requires the multimeric protein, whereas pyrophosphokinase is expressed by the monomeric form, SDS-PAGE)
Molecular weight: 31000 Da (or tetramer, 4 * or 3 * 31000, bifunctional enzyme with dihydroneopterin aldolase activity and hydroxymethyldihydropterin pyrophosphokinase activity, dihydroneopterin aldolase activity requires the multimeric protein, whereas pyrophosphokinase is expressed by the monomeric form, SDS-PAGE); 31000 Da (or trimer, 3 * or 4 * 31000, bifunctional enzyme with dihydroneopterin aldolase activity and hydroxymethyldihydropterin pyrophosphokinase activity, dihydroneopterin aldolase activity requires the multimeric protein, whereas pyrophosphokinase is expressed by the monomeric form, SDS-PAGE); 100000 Da (gel filtration)

Volpe, F.; Ballantine, S.P.; Delves, C.J. The multifunctional folic acid synthesis fas gene of Pneumocystis carinii encodes dihydroneopterin aldolase, hydroxymethyldihydropterin pyrophosphokinase and dihydropteroate synthase (1993), Eur. J. Biochem., 216, 449-458.
Organisms: no activity in mammalia, Pneumocystis carinii
Protein: multifunctional Fas enzyme with the activity of the first three enzymes of the folate synthesis pathway: dihydroneopterin aldolase, hydroxymethyldihydropterin pyrophosphokinase and dihydropteroate synthase [Pneumocystis carinii]
Natural substrates and products: 2-Amino-4-hydroxy-6-(D-erythro-1,2,3-trihydroxypropyl)-7,8-dihydropteridine -> ? (first enzyme in the folate synthesis pathway) [Pneumocystis carinii]
Substrates and products: 2-amino-4-hydroxy-6-(D-erythro-1,2,3-trihydroxypropyl)-7,8-dihydropteridine -> 2-amino-4-hydroxy-6-hydroxymethyl-7,8-dihydropteridine + glycolaldehyde [Pneumocystis carinii]
Subunits: x * 83979, multifunctional Fas enzyme with the activity of the first three enzymes of the folate synthesis pathway: dihydroneopterin aldolase, hydroxymethyldihydropterin pyrophosphokinase and dihydropteroate synthase, calculation from nucleotide sequence [Pneumocystis carinii]; x * 71500, Fas multifunctional enzyme with the activity of the first three enzymes of the folate synthesis pathway: dihydroneopterin aldolase, hydroxymethyldihydropterin pyrophosphokinase and dihydropteroate synthase, SDS-PAGE [Pneumocystis carinii]
Molecular weight: 71500 Da (x * 71500, Fas multifunctional enzyme with the activity of the first three enzymes of the folate synthesis pathway: dihydroneopterin aldolase, hydroxymethyldihydropterin pyrophosphokinase and dihydropteroate synthase, SDS-PAGE) [Pneumocystis carinii]; 83979 Da (x * 83979, multifunctional Fas enzyme with the activity of the first three enzymes of the folate synthesis pathway: dihydroneopterin aldolase, hydroxymethyldihydropterin pyrophosphokinase and dihydropteroate synthase, calculation from nucleotide sequence) [Pneumocystis carinii]
Cloning: overexpression of the multifunctional Fas enzyme with the activity of the first three enzymes of the folate synthesis pathway: dihydroneopterin aldolase, hydroxymethyldihydropterin pyrophosphokinase and dihydropteroate synthase in cultured Spodoptera frugiperda insect cells [Pneumocystis carinii]
Application: pharmacology (the Fas multifunctional enzyme with the activity of the first three enzymes of the folate synthesis pathway: dihydroneopterin aldolase, hydroxymethyldihydropterin pyrophosphokinase and dihydropteroate synthase is an attractive target for chemotherapy, sin) [Pneumocystis carinii]

Hau¯mann, C.; Rohdich, F.; Schmidt, E.; Bacher, A.; Richter, G. Biosynthesis of pteridines in Escherichia coli. Structural and mechanistic similarity of dihydroneopterin-triphosphate epimerase and dihydroneopterin aldolase (1998), J. Biol. Chem., 273, 17418-17424.
Organisms: Escherichia coli, Haemophilus influenzae, Escherichia coli XL1-Blue
Reaction and mechanism: 7,8-dihydroneopterin = 6-(hydroxymethyl)-7,8-dihydropterin + glycolaldehyde (polarization of the 2'-hydroxy group of the substrate can serve as the initial reaction step for the aldolase) [Escherichia coli]
Natural substrates and products: 2-Amino-4-hydroxy-6-(D-erythro-1,2,3-trihydroxypropyl)-7,8-dihydropteridine -> ? (enzyme is involved in the biosynthetic pathway of tetrahydrofolate) [Escherichia coli, Escherichia coli XL1-Blue]
Substrates and products: 2-amino-4-hydroxy-6-(D-erythro-1,2,3-trihydroxypropyl)-7,8-dihydropteridine -> 2-amino-4-hydroxy-6-hydroxymethyl-7,8-dihydropteridine + glycolaldehyde [Haemophilus influenzae, Escherichia coli, Escherichia coli XL1-Blue]; 2-amino-4-hydroxy-6-(L-threo-1,2,3-trihydroxypropyl)-7,8-dihydropteridine -> ? [Haemophilus influenzae, Escherichia coli, Escherichia coli XL1-Blue]; 7,8-Dihydromonapterin -> ? [Haemophilus influenzae, Escherichia coli, Escherichia coli XL1-Blue]; also catalyzes the epimerization of carbon 2' of dihydroneopterin and dihydromonapterin [Haemophilus influenzae, Escherichia coli, Escherichia coli XL1-Blue]
KM: 0.016 mM for 7,8-dihydromonapterin (cleavage) [Haemophilus influenzae]; 0.019 mM for 7,8-dihydromonapterin (epimerization) [Haemophilus influenzae]; 0.021 mM for 2-amino-4-hydroxy-6-(D-erythro-1,2,3-trihydroxypropyl)-7,8-dihydropteridine (cleavage) [Haemophilus influenzae]; 0.036 mM for 7,8-dihydromonapterin (cleavage) [Escherichia coli]; 0.043 mM for 2-amino-4-hydroxy-6-(D-erythro-1,2,3-trihydroxypropyl)-7,8-dihydropteridine (epimerization) [Haemophilus influenzae]; 0.045 mM for 2-amino-4-hydroxy-6-(D-erythro-1,2,3-trihydroxypropyl)-7,8-dihydropteridine (epimerization) [Escherichia coli]; 0.057 mM for 7,8-dihydromonapterin (epimerization) [Escherichia coli]; 0.064 mM for 2-amino-4-hydroxy-6-(D-erythro-1,2,3-trihydroxypropyl)-7,8-dihydropteridine (cleavage) [Escherichia coli]
Specific activity: 8.7 µmol/min/mg [Escherichia coli]
Subunits: octamer (8 * 13577, calculation from nucleotide sequence) [Haemophilus influenzae]; octamer (8 * 12456, calculation from nucleotide sequence) [Escherichia coli]
Molecular weight: 12456 Da (8 * 12456, calculation from nucleotide sequence) [Escherichia coli]; 13577 Da (8 * 13577, calculation from nucleotide sequence) [Haemophilus influenzae]; 104000 Da (equilibrium sedimentation) [Haemophilus influenzae, Escherichia coli]
Cloning: expression in Escherichia coli [Escherichia coli]

Hennig, M.; D'Arcy, A.; Hampele, I.C.; Page, M.G.P.; Oefner, C.; Dale, G.E. Crystal structure and reaction mechanism of 7,8-dihydroneopterin aldolase from Staphylococcus aureus (1998), Nat. Struct. Biol., 5, 357-362.
Organisms: Staphylococcus aureus
Reaction and mechanism: 7,8-dihydroneopterin = 6-(hydroxymethyl)-7,8-dihydropterin + glycolaldehyde (mechanism)
Natural substrates and products: 2-Amino-4-hydroxy-6-(D-erythro-1,2,3-trihydroxypropyl)-7,8-dihydropteridine -> ? (the enzyme is involved in the de novo synthesis of folic acid from guanosine triphosphate)
Substrates and products: 2-amino-4-hydroxy-6-(D-erythro-1,2,3-trihydroxypropyl)-7,8-dihydropteridine -> 2-amino-4-hydroxy-6-hydroxymethyl-7,8-dihydropteridine + glycolaldehyde
Subunits: four molecules assemble into a ring, and two rings come together to give a cylinder with a hole of at least 13 A diameter; octamer (8 * 13751, calculation from nucleotide sequence)
Molecular weight: 13751 Da (8 * 13751, calculation from nucleotide sequence); 110000 Da (sedimentation equilibrium centrifugation)

Deng, H.; Callender, R.; Dale, G.E. A vibrational structure of 7,8-dihydrobiopterin bound to dihydroneopterin aldolase (2000), J. Biol. Chem., 275, 30139-30143.
Organisms: Escherichia coli
Natural substrates and products: enzyme in folate biosynthesis
Substrates and products: 7,8-dihydroneopterin -> 6-hydroxymethyl-7,8-dihydropterin + glycolaldehyde
Inhibitors (-): 7,8-dihydrobiopterin (builds a complex with the enzyme)

Illarionova, V.; Eisenreich, W.; Fischer, M.; Haussmann, C.; Romisch, W.; Richter, G.; Bacher, A. Biosynthesis of tetrahydrofolate. Stereochemistry of dihydroneopterin aldolase (2002), J. Biol. Chem., 277, 28841-28847.
Organisms: Escherichia coli
Reaction and mechanism: 7,8-dihydroneopterin = 6-(hydroxymethyl)-7,8-dihydropterin + glycolaldehyde (mechanism)
Substrates and products: 7,8-dihydroneopterin -> 6-hydroxymethyl-7,8-dihydropterin + glycolaldehyde (protonation of the reaction intermediate occurs preferentially in the pro-S-position)
Names used: FolB

Goyer, A.; Illarionova, V.; Roje, S.; Fischer, M.; Bacher, A.; Hanson, A.D. Folate biosynthesis in higher plants. cDNA cloning, heterologous expression, and characterization of Dihydroneopterin aldolases (2004), Plant Physiol., 135, 103-111.
Organisms: Arabidopsis thaliana, Solanum lycopersicum
Protein: FOLB2 (Q9FM54), FOLB1 (Q9SF23) (FOLB2 (Q9FM54): bifunctional epimerase, EC 5.1.99.8, and aldolase; FOLB1 (Q9SF23): bifunctional epimerase, EC 5.1.99.8, and aldolase) [Arabidopsis thaliana]
Substrates and products: 7,8-dihydromonapterin -> 6-hydroxymethyl-7,8-dihydropterin + glycolaldehyde [Solanum lycopersicum, Arabidopsis thaliana]; 7,8-dihydroneopterin -> 6-hydroxymethyl-7,8-dihydropterin + glycolaldehyde [Arabidopsis thaliana, Solanum lycopersicum]; enzyme also mediates the epimerisation of 7,8-dihydroneopterin to 7,8-dihydromonapterin [Arabidopsis thaliana, Solanum lycopersicum]; enzyme catalyzes both the conversion of 7,8-dihydroneopterin to 6-hydroxymethyl-7,8-dihydropterin, reaction of EC 4.1.2.25, and the epimerization of 7,8-dihydroneopterin to 7,8-dihydromonapterin, it carries out the aldol cleavage reaction on the epimerization product, 7,8-dihydromonapterin, as well as on 7,8-dihydroneopterin [Solanum lycopersicum, Arabidopsis thaliana]
Source tissue: leaf [Arabidopsis thaliana]
Subunits: x * 14600, SDS-PAGE [Solanum lycopersicum]; x * 14685, calculated, x * 13600, SDS-PAGE [Arabidopsis thaliana]; x * 16300, calculated, x * 14100, SDS-PAGE of truncated recombinant protein [Arabidopsis thaliana]; octamer (8 * 14000, gel filtration) [Arabidopsis thaliana]; octamer (8 * 14600, gel filtration) [Solanum lycopersicum]
Molecular weight: 13600 Da (x * 14685, calculated, x * 13600, SDS-PAGE) [Arabidopsis thaliana]; 14000 Da (8 * 14000, gel filtration) [Arabidopsis thaliana]; 14100 Da (x * 16300, calculated, x * 14100, SDS-PAGE of truncated recombinant protein) [Arabidopsis thaliana]; 14600 Da (8 * 14600, gel filtration) [Solanum lycopersicum]; 14600 Da (x * 14600, SDS-PAGE) [Solanum lycopersicum]; 14685 Da (x * 14685, calculated, x * 13600, SDS-PAGE) [Arabidopsis thaliana]; 16300 Da (x * 16300, calculated, x * 14100, SDS-PAGE of truncated recombinant protein) [Arabidopsis thaliana]
Cloning: expressed in Escherichia coli [Arabidopsis thaliana, Solanum lycopersicum]; expression in Escherichia coli [Solanum lycopersicum, Arabidopsis thaliana]
Purification: homogeneity [Arabidopsis thaliana]
Names used: At3g11750 [Arabidopsis thaliana]; At5g62980 [Arabidopsis thaliana]; FolB1 [Solanum lycopersicum, Arabidopsis thaliana]; FolB2 [Arabidopsis thaliana]

Scherperel, G.; Yan, H.; Wang, Y.; Reid, G.E. 'Top-down' characterization of site-directed mutagenesis products of Staphylococcus aureus dihydroneopterin aldolase by multistage tandem mass spectrometry in a linear quadrupole ion trap (2006), Analyst, 131, 291-302.
Organisms: Staphylococcus aureus
Variants: E29A (multistage tandem mass spectrometry (MS/MS and MS3) of gas-phase fragmentation reaction of the mutant enzyme yields identical product ion spectrum to the wild-type protein); E81A (multistage tandem mass spectrometry (MS/MS and MS3) of gas-phase fragmentation reaction of the mutant enzyme yields identical product ion spectrum to the wild-type protein); K107A (multistage tandem mass spectrometry (MS/MS and MS3) of gas-phase fragmentation reaction of the mutant enzyme is compared to that of wild-type enzyme It yields significantly different product ion spectra dominated by cleaves occuring N-terminal to Pro); Y61F (multistage tandem mass spectrometry (MS/MS and MS3) of gas-phase fragmentation reaction of the mutant enzyme yields identical product ion spectrum to the wild-type protein)

Sanders, W.J.; Nienaber, V.L.; Lerner, C.G.; McCall, J.O.; Merrick, S.M.; Swanson, S.J.; Harlan, J.E.; Stoll, V.S.; Stamper, G.F.; Betz, S.F.; Condroski, K.R.; Meadows, R.P.; Severin, J.M.; Walter, K.A.; Magdalinos, P.; Jakob, C.G.; Wagner, R.; Beutel, B.A. Discovery of potent inhibitors of dihydroneopterin aldolase using CrystaLEAD high-throughput X-ray crystallographic screening and structure-directed lead optimization (2004), J. Med. Chem., 47, 1709-1718.
Organisms: Staphylococcus aureus
Substrates and products: 7,8-dihydroneopterin -> 6-hydroxymethyl-7,8-dihydropterin + glycolaldehyde
Inhibitors (-): 3-(5-amino-7-hydroxy-[1,2,3]triazolo[4,5-d]pyrimidin-2-yl)-N-(1-hydroxycyclohexylmethyl)benzamide (IC50: 0.00074 mM); 3-(5-amino-7-hydroxy-[1,2,3]triazolo[4,5-d]pyrimidin-2-yl)-N-(2,2-bis-hydroxymethylbutyl)benzamide (IC50: 0.00095 mM); 3-(5-amino-7-hydroxy-[1,2,3]triazolo[4,5-d]pyrimidin-2-yl)-N-(2,3-dihydrobenzofuran-5-ylmethyl)benzamide (IC50: 0.00055 mM); 3-(5-amino-7-hydroxy-[1,2,3]triazolo[4,5-d]pyrimidin-2-yl)-N-(3,5-bistrifluoromethylbenzyl)benzamide (IC50: 0.001 mM); 3-(5-amino-7-hydroxy-[1,2,3]triazolo[4,5-d]pyrimidin-2-yl)-N-(3,5-dichlorobenzyl)benzamid (IC50: 0.000068 mM); 3-(5-amino-7-hydroxy-[1,2,3]triazolo[4,5-d]pyrimidin-2-yl)-N-(3-hydroxy-2,2-dimethylpropyl)benzamide (IC50: 0.00073 mM); 3-(5-amino-7-hydroxy-[1,2,3]triazolo[4,5-d]pyrimidin-2-yl)-N-(3-hydroxypropyl)benzamide (IC50: 0.0023 mM); 3-(5-amino-7-hydroxy-[1,2,3]triazolo[4,5-d]pyrimidin-2-yl)-N-(4-hydroxybutyl)benzamide (IC50: 0.002 mM); 3-(5-amino-7-hydroxy-[1,2,3]triazolo[4,5-d]pyrimidin-2-yl)-N-(4-phenoxybenzyl)benzamide (IC50: 0.022 mM); 3-(5-amino-7-hydroxy-[1,2,3]triazolo[4,5-d]pyrimidin-2-yl)-N-benzo[1,3]dioxol-5-ylmethylbenzamide (IC50: 0.00031 mM); 3-(5-amino-7-hydroxy-[1,2,3]triazolo[4,5-d]pyrimidin-2-yl)-N-biphenyl-4-ylmethylbenzamide (IC50: 0.025 mM); 3-(5-amino-7-hydroxy-[1,2,3]triazolo[4,5-d]pyrimidin-2-yl)-N-cis-(2-hydroxycycloheptylmethyl)benzamide (IC50: 0.00035 mM); 3-(5-amino-7-hydroxy-[1,2,3]triazolo[4,5-d]pyrimidin-2-yl)-N-cis-(2-hydroxycyclohexylmethyl)benzamide (IC50: 0.00041 mM); 3-(5-amino-7-hydroxy-[1,2,3]triazolo[4,5-d]pyrimidin-2-yl)-N-trans-(2-hydroxycyclohexylmethyl)benzamide (IC50: 0.00032 mM); 3-(5-amino-7-hydroxy-[1,2,3]triazolo[4,5-d]pyrimidin-2-yl)-N-[2-(2-hydroxymethylphenylsulfanyl)benzyl]-benzamide (IC50: 0.00003 mM); 3-(5-amino-7-hydroxy-[1,2,3]triazolo[4,5-d]pyrimidin-2-yl)benzoic acid (IC50: 0.0015 mM)
IC50: 0.00003 mM for 3-(5-amino-7-hydroxy-[1,2,3]triazolo[4,5-d]pyrimidin-2-yl)-N-[2-(2-hydroxymethylphenylsulfanyl)benzyl]-benzamide (IC50: 0.00003 mM); 0.000068 mM for 3-(5-amino-7-hydroxy-[1,2,3]triazolo[4,5-d]pyrimidin-2-yl)-N-(3,5-dichlorobenzyl)benzamid (IC50: 0.000068 mM); 0.00031 mM for 3-(5-amino-7-hydroxy-[1,2,3]triazolo[4,5-d]pyrimidin-2-yl)-N-benzo[1,3]dioxol-5-ylmethylbenzamide (IC50: 0.00031 mM); 0.00032 mM for 3-(5-amino-7-hydroxy-[1,2,3]triazolo[4,5-d]pyrimidin-2-yl)-N-trans-(2-hydroxycyclohexylmethyl)benzamide (IC50: 0.00032 mM); 0.00035 mM for 3-(5-amino-7-hydroxy-[1,2,3]triazolo[4,5-d]pyrimidin-2-yl)-N-cis-(2-hydroxycycloheptylmethyl)benzamide (IC50: 0.00035 mM); 0.00041 mM for 3-(5-amino-7-hydroxy-[1,2,3]triazolo[4,5-d]pyrimidin-2-yl)-N-cis-(2-hydroxycyclohexylmethyl)benzamide (IC50: 0.00041 mM); 0.00055 mM for 3-(5-amino-7-hydroxy-[1,2,3]triazolo[4,5-d]pyrimidin-2-yl)-N-(2,3-dihydrobenzofuran-5-ylmethyl)benzamide (IC50: 0.00055 mM); 0.00073 mM for 3-(5-amino-7-hydroxy-[1,2,3]triazolo[4,5-d]pyrimidin-2-yl)-N-(3-hydroxy-2,2-dimethylpropyl)benzamide (IC50: 0.00073 mM); 0.00074 mM for 3-(5-amino-7-hydroxy-[1,2,3]triazolo[4,5-d]pyrimidin-2-yl)-N-(1-hydroxycyclohexylmethyl)benzamide (IC50: 0.00074 mM); 0.00095 mM for 3-(5-amino-7-hydroxy-[1,2,3]triazolo[4,5-d]pyrimidin-2-yl)-N-(2,2-bis-hydroxymethylbutyl)benzamide (IC50: 0.00095 mM); 0.001 mM for 3-(5-amino-7-hydroxy-[1,2,3]triazolo[4,5-d]pyrimidin-2-yl)-N-(3,5-bistrifluoromethylbenzyl)benzamide (IC50: 0.001 mM); 0.0015 mM for 3-(5-amino-7-hydroxy-[1,2,3]triazolo[4,5-d]pyrimidin-2-yl)benzoic acid (IC50: 0.0015 mM); 0.002 mM for 3-(5-amino-7-hydroxy-[1,2,3]triazolo[4,5-d]pyrimidin-2-yl)-N-(4-hydroxybutyl)benzamide (IC50: 0.002 mM); 0.0023 mM for 3-(5-amino-7-hydroxy-[1,2,3]triazolo[4,5-d]pyrimidin-2-yl)-N-(3-hydroxypropyl)benzamide (IC50: 0.0023 mM); 0.022 mM for 3-(5-amino-7-hydroxy-[1,2,3]triazolo[4,5-d]pyrimidin-2-yl)-N-(4-phenoxybenzyl)benzamide (IC50: 0.022 mM); 0.025 mM for 3-(5-amino-7-hydroxy-[1,2,3]triazolo[4,5-d]pyrimidin-2-yl)-N-biphenyl-4-ylmethylbenzamide (IC50: 0.025 mM)
Names used: DHNA

Bauer, S.; Schott, A.K.; Illarionova, V.; Bacher, A.; Huber, R.; Fischer, M. Biosynthesis of tetrahydrofolate in plants: crystal structure of 7,8-dihydroneopterin aldolase from Arabidopsis thaliana reveals a novel adolase class (2004), J. Mol. Biol., 339, 967-979.
Organisms: Arabidopsis thaliana
Protein: FOLB1 (Q9SF23) (recombinant)
Crystal structure: sitting-drop vapour-diffusion method by mixing 2 ml of a solution containing 11.5 mg of protein per ml with an equal volume of reservoir solution containing 0.1 M Tris hydrochloride (pH 7.2), 21% polyethylene glycol (PEG 2000 MME), and 115 mM cyclohexyl-butanoyl-N-hydroxyethylglucamide. Diffraction data are collected to a resolution of 2.2 A. The crystals belonged to space group P1 with the unit cell constants a = 63.5 A, b = 84.2 A, c = 89.1 A, alpha = 90.14°, beta = 89.9°, gamma = 76.2°, and has a solvent content of 42%

Garcon, A.; Levy, C.; Derrick, J.P. Crystal structure of the bifunctional dihydroneopterin aldolase/6-hydroxymethyl-7,8-dihydropterin pyrophosphokinase from Streptococcus pneumoniae (2006), J. Mol. Biol., 360, 644-653.
Organisms: Streptococcus pneumoniae
Substrates and products: 7,8-dihydroneopterin -> 6-hydroxymethyl-7,8-dihydropterin + glycolaldehyde
Subunits: octamer (x-ray crystallography); tetramer (active enzyme in solution)
Crystal structure: hanging drop vapour diffusion method with 50 mM MOPS/NaOH (pH 7.0), 17.5% (w/v) methoxy-PEG 2000, 400 mM NaCl, 10 mM MgCl2, 2 mM dithiothreitol, 1 mM EDTA and 5% (v/v) glycerol
Cloning: expressed in Escherichia coli BL21 (DE3) cells
Purification: Mono Q 10/10 column chromatography, Superdex 200 gel filtration
Names used: DHNA-HPPK (DHNA is part of the bifunctional dihydroneopterin aldolase/6 hydroxymethyl-7,8-dihydropterin pyrophosphokinase, also called SulD)

Wang, Y.; Li, Y.; Yan, H. Mechanism of dihydroneopterin aldolase: functional roles of the conserved active site glutamate and lysine residues (2006), Biochemistry, 45, 15232-15239.
Organisms: Escherichia coli, Staphylococcus aureus
Substrates and products: 6-hydroxymethyl-7,8-dihydropterin -> ? [Staphylococcus aureus, Escherichia coli]; 7,8-dihydro-L-monapterin -> ? [Staphylococcus aureus, Escherichia coli]; 7,8-dihydroneopterin -> 6-hydroxymethyl-7,8-dihydropterin + glycolaldehyde [Staphylococcus aureus, Escherichia coli]
KM: 0.00076 mM for 7,8-dihydro-L-monapterin (mutant enzyme E21A, in 100 mM Tris-HCl, 1 mM EDTA, and 5 mM dithiothreitol (pH 8.3)) [Escherichia coli]; 0.0016 mM for 7,8-dihydroneopterin (mutant enzyme E21A, in 100 mM Tris-HCl, 1 mM EDTA, and 5 mM dithiothreitol (pH 8.3)) [Escherichia coli]; 0.0024 mM for 7,8-dihydroneopterin (mutant enzyme K98A, in 100 mM Tris-HCl, 1 mM EDTA, and 5 mM dithiothreitol (pH 8.3)) [Escherichia coli]; 0.0029 mM for 7,8-dihydro-L-monapterin (mutant enzyme K98A, in 100 mM Tris-HCl, 1 mM EDTA, and 5 mM dithiothreitol (pH 8.3)) [Escherichia coli]; 0.0039 mM for 7,8-dihydroneopterin (mutant enzyme E22A, in 100 mM Tris-HCl, 1 mM EDTA, and 5 mM dithiothreitol (pH 8.3)) [Staphylococcus aureus]; 0.004 mM for 7,8-dihydro-L-monapterin (mutant enzyme E22A, in 100 mM Tris-HCl, 1 mM EDTA, and 5 mM dithiothreitol (pH 8.3)) [Staphylococcus aureus]; 0.0046 mM for 7,8-dihydroneopterin (wild type enzyme, in 100 mM Tris-HCl, 1 mM EDTA, and 5 mM dithiothreitol (pH 8.3)) [Staphylococcus aureus]; 0.0055 mM for 7,8-dihydro-L-monapterin (wild type enzyme, in 100 mM Tris-HCl, 1 mM EDTA, and 5 mM dithiothreitol (pH 8.3)) [Staphylococcus aureus]; 0.0058 mM for 7,8-dihydroneopterin (mutant enzyme K100A, in 100 mM Tris-HCl, 1 mM EDTA, and 5 mM dithiothreitol (pH 8.3)) [Staphylococcus aureus]; 0.0074 mM for 7,8-dihydroneopterin (wild type enzyme, in 100 mM Tris-HCl, 1 mM EDTA, and 5 mM dithiothreitol (pH 8.3)) [Escherichia coli]; 0.0095 mM for 7,8-dihydro-L-monapterin (mutant enzyme K100A, in 100 mM Tris-HCl, 1 mM EDTA, and 5 mM dithiothreitol (pH 8.3)) [Staphylococcus aureus]; 8 mM for 7,8-dihydro-L-monapterin (wild type enzyme, in 100 mM Tris-HCl, 1 mM EDTA, and 5 mM dithiothreitol (pH 8.3)) [Escherichia coli]; 9.7 mM for 7,8-dihydroneopterin (mutant enzyme E73A, in 100 mM Tris-HCl, 1 mM EDTA, and 5 mM dithiothreitol (pH 8.3)) [Escherichia coli]; 9.8 mM for 7,8-dihydro-L-monapterin (mutant enzyme E73A, in 100 mM Tris-HCl, 1 mM EDTA, and 5 mM dithiothreitol (pH 8.3)) [Escherichia coli]
kcat: 0.0000022 s-1 for 7,8-dihydroneopterin (mutant enzyme K100A, in 100 mM Tris-HCl, 1 mM EDTA, and 5 mM dithiothreitol (pH 8.3)) [Staphylococcus aureus]; 0.0000023 s-1 for 7,8-dihydro-L-monapterin (mutant enzyme E21A, in 100 mM Tris-HCl, 1 mM EDTA, and 5 mM dithiothreitol (pH 8.3)) [Escherichia coli]; 0.0000043 s-1 for 7,8-dihydroneopterin (mutant enzyme K98A, in 100 mM Tris-HCl, 1 mM EDTA, and 5 mM dithiothreitol (pH 8.3)) [Escherichia coli]; 0.0000051 s-1 for 7,8-dihydro-L-monapterin (mutant enzyme K100A, in 100 mM Tris-HCl, 1 mM EDTA, and 5 mM dithiothreitol (pH 8.3)) [Staphylococcus aureus]; 0.0000053 s-1 for 7,8-dihydro-L-monapterin (mutant enzyme K98A, in 100 mM Tris-HCl, 1 mM EDTA, and 5 mM dithiothreitol (pH 8.3)) [Escherichia coli]; 0.0000057 s-1 for 7,8-dihydro-L-monapterin (mutant enzyme K100Q, in 100 mM Tris-HCl, 1 mM EDTA, and 5 mM dithiothreitol (pH 8.3)) [Staphylococcus aureus]; 0.000006 s-1 for 7,8-dihydro-L-monapterin (mutant enzyme E73A, in 100 mM Tris-HCl, 1 mM EDTA, and 5 mM dithiothreitol (pH 8.3)) [Escherichia coli]; 0.0000065 s-1 for 7,8-dihydroneopterin (mutant enzyme E21A, in 100 mM Tris-HCl, 1 mM EDTA, and 5 mM dithiothreitol (pH 8.3)) [Escherichia coli]; 0.0000065 s-1 for 7,8-dihydro-L-monapterin (mutant enzyme E22A, in 100 mM Tris-HCl, 1 mM EDTA, and 5 mM dithiothreitol (pH 8.3)) [Staphylococcus aureus]; 0.0000093 s-1 for 7,8-dihydroneopterin (mutant enzyme E22A, in 100 mM Tris-HCl, 1 mM EDTA, and 5 mM dithiothreitol (pH 8.3)) [Staphylococcus aureus]; 0.000016 s-1 for 7,8-dihydroneopterin (mutant enzyme K100Q, in 100 mM Tris-HCl, 1 mM EDTA, and 5 mM dithiothreitol (pH 8.3)) [Staphylococcus aureus]; 0.00073 s-1 for 7,8-dihydroneopterin (mutant enzyme E73A, in 100 mM Tris-HCl, 1 mM EDTA, and 5 mM dithiothreitol (pH 8.3)) [Escherichia coli]; 0.01 s-1 for 7,8-dihydro-L-monapterin (wild type enzyme, in 100 mM Tris-HCl, 1 mM EDTA, and 5 mM dithiothreitol (pH 8.3)) [Staphylococcus aureus]; 0.045 s-1 for 7,8-dihydroneopterin (wild type enzyme, in 100 mM Tris-HCl, 1 mM EDTA, and 5 mM dithiothreitol (pH 8.3)) [Staphylococcus aureus]; 0.082 s-1 for 7,8-dihydroneopterin (wild type enzyme, in 100 mM Tris-HCl, 1 mM EDTA, and 5 mM dithiothreitol (pH 8.3)) [Escherichia coli]; 0.089 s-1 for 7,8-dihydro-L-monapterin (wild type enzyme, in 100 mM Tris-HCl, 1 mM EDTA, and 5 mM dithiothreitol (pH 8.3)) [Escherichia coli]
Variants: E21A (strongly reduced kcat) [Escherichia coli]; E22A (strongly reduced kcat) [Staphylococcus aureus]; E73A (strongly reduced kcat) [Escherichia coli]; E74A (mutation causes dramatic changes in the affinities of the enzyme for the substrate or product analogues or the rate constants) [Staphylococcus aureus]; K100A (strongly reduced kcat) [Staphylococcus aureus]; K100Q (strongly reduced kcat) [Staphylococcus aureus]; K98A (strongly reduced kcat) [Escherichia coli]
pH optimum: 9.6 [Staphylococcus aureus, Escherichia coli]
Purification: DEAE-cellulose column chromatography and Bio-Gel A-0.5m gel filtration [Escherichia coli]; Ni-NTA column chromatography and Bio-Gel A-0.5m gel filtration [Staphylococcus aureus]
Names used: DHNA [Staphylococcus aureus, Escherichia coli]

Wang, Y.; Li, Y.; Wu, Y.; Yan, H. Mechanism of dihydroneopterin aldolase. NMR, equilibrium and transient kinetic studies of the Staphylococcus aureus and Escherichia coli enzymes (2007), FEBS J., 274, 2240-2252.
Organisms: Escherichia coli, Staphylococcus aureus
Substrates and products: 7,8-dihydroneopterin <=> 6-hydroxymethyl-7,8-dihydropterin + glycolaldehyde [Staphylococcus aureus, Escherichia coli]
KM: 10 mM for glycoaldehyde (apparent value) [Staphylococcus aureus]
Cloning: expressed in Escherichia coli BL21(DE3) cells [Staphylococcus aureus, Escherichia coli]
Purification: Ni-nitrilotriacetate column chromatography, DEAE-cellulose column chromatography and Bio-Gel A-0.5 m gel filtration [Staphylococcus aureus, Escherichia coli]
Names used: DHNA (DHNA catalyzes both the cleavage of 7,8-dihydroneopterin to form 6-hydroxymethyl-7,8-dihydropterin and glycolaldehyde and the epimerization of 7,8-dihydroneopterin to form 7,8-dihydro-l-monapterin) [Staphylococcus aureus, Escherichia coli]